Di-n-heptyl phthalate
KEGG compound C14575

[Properties]
- Formula: C22H34O4
- Exact mass: 362.2457
- Mol weight: 362.503

[Cross-references]
- CAS: 3648-21-3
- PubChem: 17395575
- ChEBI: 34677
- NIKKAJI: J2.187C
